# 3-Dehydro-D-glucoside
KEGG compound C22515

Reactions
- D-Glucoside + Ferricytochrome c <=> 3-Dehydro-D-glucoside + Ferrocytochrome c (R13010, EC 1.1.2.11)
